Biosynthetic pathway of Beta-caryophyllene
Efficient biosynthesis of β-caryophyllene by engineered Yarrowia lipolytica. Young-Kyoung Park, et al. Microb Cell Fact. 2025;24(NA). PMC11800524, F1

Biosynthetic pathway of β-caryophyllene. The genes overexpressed in this study are indicated in blue. Abbreviation; HMG-CoA, hydroxy-3-methylglutaryl-CoA; IPP, isopentenyl diphosphate; DMAPP, dimethylallyl diphosphate; GPP, geranyl diphosphate; FPP, farnesyl diphosphate; ERG10, acetoacetyl-CoA thiolase; ERG13, hydroxymethylglutaryl-CoA synthase; HMG1, HMG-CoA reductase; ERG12, mevalonate kinase; ERG8, phosphomevelaonate kinase; MVD1, mevalonate pyrophosphate decarboxylase; IDI, isopentenyl diphosphate isomerase; ERG20, farnesyl pryophosphoate synthetase; QHS1, caryophyllene synthase
